ATF-2 transcription factor network
Signed pathway graph from NCI-PID. Organism: Homo sapiens.
Genes (46): ACHE, ATF2, ATF3, BCL2, BRCA1, CCNA2, CCND1, COL24A1, CREB1, CSRP2, CUL3, DDIT3, DUSP1, DUSP10, DUSP5, DUSP8, EP300, FOS, GADD45A, HRK, IFNG, IL23A, IL6, INS, JDP2, JUN, JUND, KAT5, MACROH2A1, MAPK14, MAPK8, MAPK9, MMP2, NF1, NOS2, PDGFRA, POU2F1, PPARGC1A, PRKCA, RB1, RUVBL2, SELE, SERPINB5, SOCS3, TGFB2, TH

- JDP2 represses transcription of (-) JUN
- cellular response to amino acid starvation activates or gives rise to (+) ATF2
- p300 activates transcription of (+) JUN
- CUL3 activates or gives rise to (+) KAT5
- DNA damage inhibits (-) KAT5
- ERK1-2-active activates or gives rise to (+) ATF2
- FOS represses transcription of (-) uPA
- MAPK14 activates or gives rise to (+) ATF2
- MAPK8 activates or gives rise to (+) ATF2
- MAPK9 activates or gives rise to (+) ATF2
- PRKCA activates or gives rise to (+) ATF2
- p38alpha-beta-active activates or gives rise to (+) ATF2
- response to growth factor stimulus activates or gives rise to (+) ATF2
- response to retinoic acid activates or gives rise to (+) ATF2
- response to stress activates or gives rise to (+) ATF2
- ATF2 activates or gives rise to (+) KAT5; ATF2
- ATF2 activates transcription of (+) SOCS3; DUSP10; MMP2; JUN; PPARGC1A; DUSP5; CCND1; PDGFRA; DUSP1; CSRP2; INS; DDIT3; RB1; maspin; NOS2; DUSP8; IL6; TGFB2; TH
- ATF2 promotes (+) degradation (process)
- ATF2/p300 is a complex of p300, ATF2
- ATF2/ATF2 is a complex of ATF2
- ATF2/ATF2 activates transcription of (+) CCNA2; uPA
- ATF2/JUND is a complex of JUND, ATF2
- ATF2/JUND activates transcription of (+) CCNA2
- ATF2/JUND/macroH2A is a complex of H2AFY, ATF2/JUND
- ATF2/CREB1 is a complex of CREB1, ATF2
- ATF2/CREB1 activates transcription of (+) BCL2; CCND1
- ATF2/BRCA1/Oct-1/Neurofibromin is a complex of NF1, POU2F1, BRCA1, ATF2
- ATF2/BRCA1/Oct-1/Neurofibromin activates transcription of (+) GADD45A
- ATF2/TIP49B is a complex of RUVBL2, ATF2
- ATF2/JDP2 is a complex of cellular response to amino acid starvation, JDP2, ATF2
- ATF2/JDP2 represses transcription of (-) DDIT3
- KAT5 promotes (+) degradation (process)
- ATF2/JUN is a complex of ATF2, JUN
- ATF2/JUN activates transcription of (+) uPA; JUN; HRK; SELE; ATF3; IFNG; COL24A1; IL23A; ACHE